trimellitic anhydride
Homo sapiens, Comparative Toxicogenomics Database, MeSH C015559

Trimellitic anhydride affects the expression of mRNA:
- AQP10, DHX29, GNRHR, NEXN, OR2W3, OSBP2, STC1, UBA2 (PMID 19527780)
- HSPA6, KITLG, LDHA, SLC16A4, SOCS3, TLR2 (PMID 19110044)

Trimellitic anhydride results in decreased expression of protein:
- CLDN1, TJP1 (PMID 34627954)
- MUC1 (PMID 38360295)

Trimellitic anhydride results in increased phosphorylation of protein:
- MAPK8, MAPK9 (PMID 27129696)

Trimellitic anhydride results in increased expression of protein:
- CXCL8 (PMID 38360295)

Trimellitic anhydride results in increased expression of mRNA:
- IL4 (PMID 21252390)

Interactions in context:
- trimellitic anhydride inhibits the reaction [Lipopolysaccharides results in increased phosphorylation of MAPK8 protein] (PMID 27129696)
- trimellitic anhydride inhibits the reaction [Lipopolysaccharides results in increased phosphorylation of MAPK9 protein] (PMID 27129696)

Effects on cell and tissue processes:
- trimellitic anhydride inhibits the reaction [Lipopolysaccharides results in increased positive regulation of p38MAPK cascade], in Dendritic Cells, Cell Line, Tumor (PMID 27129696)
- trimellitic anhydride results in increased positive regulation of p38MAPK cascade, in Dendritic Cells, Cell Line, Tumor (PMID 27129696)
- trimellitic anhydride results in increased transepithelial transport, in Turbinates, Epithelial Cells, Cells, Cultured (PMID 34627954)
- [trimellitic anhydride results in increased transepithelial transport] which results in increased import of fluorescein isothiocyanate dextran, in Turbinates, Epithelial Cells, Cells, Cultured (PMID 34627954)
